Organism: Salmonella gallinarum (strain 287/91 / NCTC 13346)

Sub-pathway: spermidine from putrescine
Step 1 of 1: Polyamine aminopropyltransferase, gene speE (SG0169), UniProt B5RHA5, EC 2.5.1.16
  S-adenosyl 3-(methylsulfanyl)propylamine + putrescine = S-methyl-5'-thioadenosine + spermidine + H(+) [RHEA:12721]
  Location: Cytoplasm
  Evidence for the pathway: by sequence model

Pathway: spermidine biosynthesis (amine and polyamine biosynthesis) in Salmonella gallinarum (strain 287/91 / NCTC 13346).
